ethyl 4-methoxycinnamate
Rattus norvegicus, Comparative Toxicogenomics Database, MeSH C531364

Ethyl 4-methoxycinnamate binds to protein:
- Grin2b (PMID 30588862)

Interactions in context:
- ethyl 4-methoxycinnamate inhibits the reaction [Aluminum Chloride results in decreased activity of ACHE protein] (PMID 30588862)
- ethyl 4-methoxycinnamate inhibits the reaction [Aluminum Chloride results in decreased activity of CAT protein] (PMID 30588862)

Effects on cell and tissue processes:
- ethyl 4-methoxycinnamate inhibits the reaction [Aluminum Chloride results in increased lipid catabolic process], in Frontal Lobe (PMID 30588862)
- ethyl 4-methoxycinnamate inhibits the reaction [Aluminum Chloride results in increased lipid catabolic process], in Hippocampus (PMID 30588862)
- ethyl 4-methoxycinnamate inhibits the reaction [Aluminum Chloride results in decreased memory], in Brain (PMID 30588862)
